2,5-di-tert-butylhydroquinone
Chrysemys picta, Comparative Toxicogenomics Database, MeSH C019359

Interactions in context:
- 2,5-di-tert-butylhydroquinone inhibits the reaction [[6-fluorotestosterone co-treated with Norgestrel] binds to and results in increased activity of AR protein] (PMID 33049310)
